fbn2b (ZFIN:ZDB-GENE-090112-3)
Organism: Danio rerio
Type: Gene Ontology causal activity model

Annotated activities:
- fbn3 acts causally upstream of or within regulation of cell population proliferation (part of heart valve morphogenesis) [PMID 23418350]
- fbn3 acts causally upstream of or within endocardium morphogenesis [PMID 22841646]
- fbn3 acts causally upstream of or within vasculogenesis [PMID 18816837]
- fbn3 acts causally upstream of or within notochord morphogenesis [PMID 18816837]
- fbn3 acts causally upstream of or within endocardial cell development [PMID 23418350]
- fbn3 acts causally upstream of or within cell adhesion [PMID 22841646]
- fbn3 acts causally upstream of or within heart morphogenesis [PMID 9007249]